Result of ‘Networks’ query way
dbDEPC 3.0: the database of differentially expressed proteins in human cancer with multi-level annotation and drug indication. Qingmin Yang, et al. Database (Oxford). 2018;2018:bay015. PMC5824774, Figure 5

The result of ‘Networks’ query way. (A) The result of ‘KEGG Pathway’ query. Candidate proteins should be entered first and KEGG pathway ID should be selected. A colored KEGG pathway will be drawn with drug targets highlighted in the result. Orange means drug targets in our database, blue means the queried proteins. (B) The result of ‘PPI’ query. The page demonstrates association network of ERBB2 in Breast cancer with 900 score threshold of network edge and multi-level annotation of network node. Nodes are divided into three colored sectors. Red means the protein is differentially expressed. Blue means the protein is with variations. Yellow means the protein has PTMs. The gray edge means that this protein is a drug target.

Candidate Homo sapiens genes, from OCR of the figure and alias matching: LRPPRC, ERBB4, RAC2, STUB1, GRB2, MAX, SEMA4D, JAK2, PRKACA, ERBIN, LAT, ERBB3, CUL5, IL6R, REST, HRAS, UBB, TFF2, RPS27A, TFF1, TGFA, CDC37, MYC, IL6, NRG4, MAP2K1, RNF4, EREG, RAC1, SHC1, NRG2, RHOB, ADAM17, RND1, EGFR, RHOG, NRAS, EGF, AN
